L-methionine biosynthesis via salvage pathway in Danio rerio (Zebrafish) (Brachydanio rerio)

Class: Amino-acid biosynthesis

Sub-pathway: S-methyl-5-thio-alpha-D-ribose 1-phosphate from S-methyl-5'-thioadenosine (phosphorylase route)
Step 1 of 1: S-methyl-5'-thioadenosine phosphorylase, gene mtap, UniProt Q7ZV22, EC 2.4.2.28
  S-methyl-5'-thioadenosine + phosphate => 5-(methylsulfanyl)-alpha-D-ribose 1-phosphate + adenine [RHEA:11852]
  Location: Cytoplasm. Nucleus
  Function: Catalyzes the phosphorolytic cleavage of S-methyl-5'-thioadenosine (MTA) to adenine and 5-methylthioribose1-phosphate. Involved in the breakdown of MTA, a major by-product of polyamine biosynthesis. Responsible for the first step in the methionine salvage pathway after MTA has been generated from S-adenosylmethionine. Has broad substrate specificity with 6-aminopurine nucleosides as preferred substrates.
  Evidence for the pathway: by sequence model

Sub-pathway: L-methionine from S-methyl-5-thio-alpha-D-ribose 1-phosphate
Step 1 of 6: Methylthioribose-1-phosphate isomerase, gene mri1, UniProt A9JRE2, EC 5.3.1.23
  5-(methylsulfanyl)-alpha-D-ribose 1-phosphate = 5-(methylsulfanyl)-D-ribulose 1-phosphate [RHEA:19989]
  Location: Cytoplasm. Nucleus
  Evidence for the pathway: by sequence model
Step 2 of 6: Methylthioribulose-1-phosphate dehydratase, gene apip, UniProt Q66I75, EC 4.2.1.109
  5-(methylsulfanyl)-D-ribulose 1-phosphate = 5-methylsulfanyl-2,3-dioxopentyl phosphate + H2O [RHEA:15549]
  Cofactors: Zn(2+)
  Location: Cytoplasm
  Function: Catalyzes the dehydration of methylthioribulose-1-phosphate (MTRu-1-P) into 2,3-diketo-5-methylthiopentyl-1-phosphate (DK-MTP-1-P). Functions in the methionine salvage pathway. May play a role in apoptosis.
  Evidence for the pathway: by sequence model
Step 3 of 6: Enolase-phosphatase E1, gene enoph1, UniProt Q6GMI7, EC 3.1.3.77
  5-methylsulfanyl-2,3-dioxopentyl phosphate + H2O = 1,2-dihydroxy-5-(methylsulfanyl)pent-1-en-3-one + phosphate [RHEA:21700]
  Cofactors: Mg(2+)
  Location: Cytoplasm. Nucleus
  Function: Bifunctional enzyme that catalyzes the enolization of 2,3-diketo-5-methylthiopentyl-1-phosphate (DK-MTP-1-P) into the intermediate 2-hydroxy-3-keto-5-methylthiopentenyl-1-phosphate (HK-MTPenyl-1-P), which is then dephosphorylated to form the acireductone 1,2-dihydroxy-3-keto-5-methylthiopentene (DHK-MTPene).
  Evidence for the pathway: by sequence model
Step 4 of 6: Enolase-phosphatase E1, gene enoph1, UniProt Q6GMI7, EC 3.1.3.77
  5-methylsulfanyl-2,3-dioxopentyl phosphate + H2O = 1,2-dihydroxy-5-(methylsulfanyl)pent-1-en-3-one + phosphate [RHEA:21700]
  Cofactors: Mg(2+)
  Location: Cytoplasm. Nucleus
  Function: Bifunctional enzyme that catalyzes the enolization of 2,3-diketo-5-methylthiopentyl-1-phosphate (DK-MTP-1-P) into the intermediate 2-hydroxy-3-keto-5-methylthiopentenyl-1-phosphate (HK-MTPenyl-1-P), which is then dephosphorylated to form the acireductone 1,2-dihydroxy-3-keto-5-methylthiopentene (DHK-MTPene).
  Evidence for the pathway: by sequence model
Step 5 of 6: Acireductone dioxygenase, gene adi1, UniProt Q6PBX5, EC 1.13.11.54, 1.13.11.53
  1,2-dihydroxy-5-(methylsulfanyl)pent-1-en-3-one + O2 = 4-methylsulfanyl-2-oxobutanoate + formate + 2 H(+) [RHEA:24504]
  1,2-dihydroxy-5-(methylsulfanyl)pent-1-en-3-one + O2 = 3-(methylsulfanyl)propanoate + CO + formate + 2 H(+) [RHEA:14161]
  Cofactors: Fe(2+), Ni(2+)
  Location: Cytoplasm. Nucleus. Cell membrane; Peripheral membrane protein; Cytoplasmic side
  Function: Catalyzes 2 different reactions between oxygen and the acireductone 1,2-dihydroxy-3-keto-5-methylthiopentene (DHK-MTPene) depending upon the metal bound in the active site. Fe-containing acireductone dioxygenase (Fe-ARD) produces formate and 2-keto-4-methylthiobutyrate (KMTB), the alpha-ketoacid precursor of methionine in the methionine recycle pathway. Ni-containing acireductone dioxygenase (Ni-ARD) produces methylthiopropionate, carbon monoxide and formate, and does not lie on the methionine recycle pathway.
  Evidence for the pathway: by sequence model
